ELOVL4 (Homo sapiens): relations recorded in HumanCyc
The pairs below are inferred automatically from reactions and complexes. Any citations are for those, not for the pair itself.

ELOVL4 catalyses a step that follows the step catalysed by ACACA [PMID 7732023, 9099716, 10677481, 11138005, 15189125, 16036915 and 11 more]; ACACB [PMID 11138005, 15189125, 18329855, 20952656]; ACSF3 [PMID 18329855, 21846720].
ELOVL4 catalyses a step that precedes the step catalysed by AACS [PMID 7061490, 10843999, 11138005, 12623130, 15189125, 16036915 and 4 more]; ABHD14B [PMID 18329855, 31478652]; ACAA1 [PMID 6766863, 11330072, 18329855]; ACAA2 [PMID 18329855, 18371312]; ACAT1 [PMID 5725512, 17371050, 18329855]; ACAT2 [PMID 11138005, 15189125, 15733928, 18329855]; ACLY [PMID 1371749, 2295639, 11138005, 15189125, 16036915, 18329855 and 8 more]; ACSBG1 [PMID 10954726, 12975357, 16036915, 16371355, 18329855, 18728184]; ACSBG2 [PMID 10954726, 11138005, 12975357, 15189125, 16036915, 16371355 and 4 more]; ACSF3 [PMID 18329855, 21846720]; ACSL1 [PMID 1531127, 10548543, 11138005, 15189125, 15292367, 16036915 and 4 more]; ACSL3 [PMID 1531127, 10548543, 11138005, 11889465, 12525535, 15189125 and 8 more]; ACSL6 [PMID 10548543, 15655248, 16036915, 17379924, 17681178, 18329855 and 1 more]; ACSM1 [PMID 10434065, 11470804, 18329855]; ACSM3 [PMID 18329855]; ACSM4 [PMID 18329855]; ACSM5 [PMID 18329855]; ACSM6 [PMID 18329855]; ACSS1 [PMID 18329855]; ACSS2 [PMID 10843999, 11138005, 12623130, 15189125, 16036915, 18329855 and 1 more]; ACSS3 [PMID 18329855]; ALDH1B1 [PMID 18329855]; ALDH3A1 [PMID 6884990, 11138005, 12810727, 15189125, 18329855]; ALDH3B1 [PMID 6884990, 11138005, 12810727, 15189125, 18329855]; ALDH3B2 [PMID 6884990, 11138005, 12810727, 15189125, 18329855].
ELOVL4 catalyses a step that precedes the step catalysed by ALDH6A1 [PMID 1527093, 10947204, 18329855]; BCKDHA [PMID 2365818, 3718468, 9621512, 18329855]; BCKDHB [PMID 2365818, 3718468, 9621512, 18329855]; CPT1A [PMID 44, 3955080, 7551818, 7977144, 8214594, 8491807 and 32 more]; CPT1B [PMID 44, 3955080, 7551818, 7977144, 8214594, 8491807 and 32 more]; CPT1C [PMID 44, 3955080, 7551818, 7977144, 8214594, 8491807 and 31 more]; CPT2 [PMID 44, 1528846, 3955080, 7551818, 7977144, 8214594 and 32 more]; DBT [PMID 2365818, 3718468, 9621512, 18329855]; DHTKD1 [PMID 18329855, 23141293]; DLD [PMID 2365818, 3718468, 9621512, 18329855]; HADHB [PMID 7639525, 18329855]; SCP2 [PMID 10706581, 18329855]; SLC27A2 [PMID 10198260, 10479480, 10749848, 11138005, 11591435, 11980911 and 10 more]; SLC27A4 [PMID 9, 2009, 10518211, 11138005, 12856180, 15189125 and 7 more]; SLC27A5 [PMID 10479480, 10749848, 11138005, 11980911, 15189125, 16036915 and 6 more].